Organism: Oenococcus oeni PSU-1
Source: RegPrecise 3
Regulator type: RNA regulatory element
Size: 1 genes in 1 operons
Method: comparative genomics reconstruction; positions are relative to the first gene's start codon

Regulated operons:
- ileS. Element: TAATGACTTTATATT... at -216 (score 53.8). Genes: ileS (OEOE_1139): Isoleucyl-tRNA synthetase (EC 6.1.1.5).

Regulon: T-box(Ile) regulon
Biological process: Amino acid metabolism
Effector: Ile-tRNA
Regulator family: RF00230
Regulog: T-box(Ile) - Lactobacillaceae
